Selenocysteinyl-tRNA(Sec) biosynthesis in Methylobacillus flagellatus (strain ATCC 51484 / DSM 6875 / VKM B-1610 / KT)

Class: Aminoacyl-tRNA biosynthesis

Sub-pathway: L-seryl-tRNA(Sec) from L-serine and tRNA(Sec)
Step 1 of 1: Serine--tRNA ligase, gene serS (Mfla_1129), UniProt Q1H290, EC 6.1.1.11
  tRNA(Ser) + L-serine + ATP = L-seryl-tRNA(Ser) + AMP + diphosphate + H(+) [RHEA:12292]
  tRNA(Sec) + L-serine + ATP = L-seryl-tRNA(Sec) + AMP + diphosphate + H(+) [RHEA:42580]
  Location: Cytoplasm
  Function: Catalyzes the attachment of serine to tRNA(Ser). Is also able to aminoacylate tRNA(Sec) with serine, to form the misacylated tRNA L-seryl-tRNA(Sec), which will be further converted into selenocysteinyl-tRNA(Sec).
  Evidence for the pathway: by sequence model
